Organism: Homo sapiens
Modification: phosphorylation

Substrates and sites (the sources may list a subunit or partner of the modifying enzyme):
1. BAD: Ser25 [SIGNOR; PMID 23332762]
2. CYLD: Ser418 [REACH, SIGNOR, Sparser; PMID 19481526, 20347313, 21480003, 24614225, 15870263]
3. FOXO3: Ser644 [NCI-PID, PhosphoSite, SIGNOR, Sparser, phosphoELM; PMID 15084260, 23691078, 19188143]
4. [this protein]: Ser43 [SIGNOR; PMID 17977820]; Ser68 [SIGNOR; PMID 17977820]; Ser85 [REACH, SIGNOR; PMID 18201555, 17977820]; Ser376 [SIGNOR; PMID 12657630]
5. MTURN: Ser58 [PhosphoSite, SIGNOR; PMID 28704656]
6. NCOR2: Ser2407 [PhosphoSite, SIGNOR, phosphoELM; PMID 15494311]
7. NFKBIA: Ser32 [HPRD, KEA, PhosphoSite, REACH, SIGNOR, Sparser, phosphoELM; PMID 16319058, 18207244, 22435544, 9346241]; Ser36 [REACH, SIGNOR, Sparser; PMID 22435544, 9346241]
8. RELA: Ser536 [SIGNOR; PMID 15489227]

Enzyme: IKBKG
Protein name: NF-kappa-B essential modulator